Organism: Saccharopolyspora erythraea (strain ATCC 11635 / DSM 40517 / JCM 4748 / NBRC 13426 / NCIMB 8594 / NRRL 2338)

Member: Pyridoxal 5'-phosphate synthase subunit PdxT, gene pdxT (SACE_2017), UniProt A4FBA2, EC 4.3.3.6, 3.5.1.2
  aldehydo-D-ribose 5-phosphate + D-glyceraldehyde 3-phosphate + L-glutamine = pyridoxal 5'-phosphate + L-glutamate + phosphate + 3 H2O + H(+) [RHEA:31507]
  L-glutamine + H2O = L-glutamate + NH4(+) [RHEA:15889]
  Evidence for the pathway: by sequence model

Pathway: pyridoxal 5'-phosphate biosynthesis (cofactor biosynthesis) in Saccharopolyspora erythraea (strain ATCC 11635 / DSM 40517 / JCM 4748 / NBRC 13426 / NCIMB 8594 / NRRL 2338).
